# SSX5
Organism: Homo sapiens
Identifier: O60225
Protein name: Protein SSX5

Regulation collected from pathway and interaction resources:
- Binding partners, no direction known: AGTRAP [HuRI, IntAct; PMID 25416956, 29892012, 31515488]

Intercellular roles and location: intracellular